Pathway figure: Visual diagram of the cGAS-cGAMP-STING pathway in HSV-1 infection
Paper: Tug of war: innate immunity and herpes simplex keratitis. Preston Nguyen, et al. Front Immunol. 2025;16(NA). PMC12426267, F2
Automatic matches of the figure's words to Homo sapiens gene names (unchecked): CGAS, TBK1, IRF3

Caption: A visual diagram of the cGAS-cGAMP-STING pathway in HSV-1 infection. When cGAS detects double-stranded DNA (dsDNA) from HSV-1, it binds to it and activates enzymatic activity. This catalyzes the formation of cGAMP, which binds it to STING. STING recruits TANK-binding kinase 1 (TBK1), which phosphorylates IRF3, activating type I IFN. STING also activates IκB kinase (IKK) complex, which activates NF-κB. NF-κB translocates to the nucleus and initiates the transcription of inflammatory genes. It also works with IRF3 to initiate type I IFN
